# Podofilox Drug Metabolism Action Pathway (PW145266)

Organism: Homo sapiens
Category: Drug Action

## Compounds and other labels in the diagram
Podofilox